Reduced, HSD17B4 activity
Key event 1423, AOP-Wiki

Level of organisation: Molecular
Upstream events: Reduced, PPARalpha
Downstream events: Reduced, fatty acid beta oxidation

Part of:
- NFE2/Nrf2 repression to steatosis (AOP 232, as key event)